Organism: Bacillus subtilis subsp. subtilis str. 168
Source: Abasy Atlas

Repressed targets (15):
- yosX (BSU19970), hypothetical protein: weak evidence
- yotN (BSU19820), hypothetical protein: weak evidence
- copA (BSU33500), copper-exporting P-type ATPase A: weak evidence
- yotH (BSU19880), membrane protein: weak evidence
- yotI (BSU19870), hypothetical protein: weak evidence
- yotJ (BSU19860), hypothetical protein: weak evidence
- yotK (BSU19850), hypothetical protein: weak evidence
- yotD (BSU19920), hypothetical protein: weak evidence
- yotE (BSU19910), hypothetical protein: weak evidence
- yotF (BSU19900), hypothetical protein: weak evidence
- yotG (BSU19890), hypothetical protein: weak evidence
- yotB (BSU19940), hypothetical protein: weak evidence
- yotC (BSU19930), hypothetical protein: weak evidence
- yotM (BSU19830), hypothetical protein: weak evidence
- copZ (BSU33510), copper chaperone CopZ: weak evidence

Regulon: csoR regulon
Regulator gene: BSU33520, repressor of copper utilisation proteins-Cu(I)
